Relations of Homo sapiens CNRIP1 in Comparative Toxicogenomics Database, through Pathway Commons
Gene-to-gene relations here were derived automatically, often by joining two papers through a shared chemical. They need not mean that one gene acts on the other.

CNRIP1 has its expression controlled by NOG [PMID 27188386]; PPARA [PMID 19710929].
CNRIP1 has its state changed by AQP7 [PMID 11972053, 32406909]; AQP9 [PMID 11972053, 19341753, 32406909]; AS3MT [PMID 28537708, 32406909]; CTSL [PMID 23968587, 32406909]; GSTO1 [PMID 16930657, 32406909]; PNP [PMID 12928150, 19248796, 32406909]; SLCO1B1 [PMID 16479312, 32406909].
CNRIP1 is affected by 2-palmitoylglycerol [PMID 37199045]; 3,3',4,4',5-pentachlorobiphenyl [PMID 23146750]; N(alpha)-methyl-L-tryptophan [PMID 31054353]; aflatoxin B1 [PMID 22100608, 27153756]; arsenite(3-) [PMID 32406909]; benzo[a]pyrene [PMID 27901495]; bis(2-ethylhexyl) phthalate [PMID 31163220]; bisphenol A [PMID 31601247]; cyclosporin A [PMID 20106945]; decabromodiphenyl ether [PMID 31675489]; dorsomorphin [PMID 27188386]; entinostat [PMID 26272509, 27188386]; fulvestrant [PMID 31601247]; lead(0) [PMID 28903495]; methylmercury chloride [PMID 28001369]; panobinostat [PMID 26272509, 27188386]; paracetamol [PMID 21420995]; phenylmercury acetate [PMID 26272509, 27188386]; pirinixic acid [PMID 19710929]; sodium arsenite [PMID 22714537, 29301061]; temozolomide [PMID 31758290]; trichostatin A [PMID 24935251, 26272509, 27188386]; valproic acid [PMID 23179753, 24383497, 24935251, 25979313, 26272509, 27188386 and 1 more]; vorinostat [PMID 26272509, 27188386].
CNRIP1 is in a complex with G3BP1.